Tsai2014 - Cell cycle duration control by oscillatory Dynamics  in Early Xenopus laevis Embryos (BioModels BIOMD0000000719)

Organism: Xenopus laevis
Publication: PMID 24523664, doi:10.1371/journal.pbio.1001788
Annotated as: GO:0051726

During the early development of Xenopus laevis embryos, the first mitotic cell cycle is long (∼85 min) and the subsequent 11 cycles are short (∼30 min) and clock-like. Here we address the question of how the Cdk1 cell cycle oscillator changes between these two modes of operation. We found that the change can be attributed to an alteration in the balance between Wee1/Myt1 and Cdc25. The change in balance converts a circuit that acts like a positive-plus-negative feedback oscillator, with spikes of Cdk1 activation, to one that acts like a negative-feedback-only oscillator, with a shorter period and smoothly varying Cdk1 activity. Shortening the first cycle, by treating embryos with the Wee1A/Myt1 inhibitor PD0166285, resulted in a dramatic reduction in embryo viability, and restoring the length of the first cycle in inhibitor-treated embryos with low doses of cycloheximide partially rescued viability. Computations with an experimentally parameterized mathematical model show that modest changes in the Wee1/Cdc25 ratio can account for the observed qualitative changes in the cell cycle. The high ratio in the first cycle allows the period to be long and tunable, and decreasing the ratio in the subsequent cycles allows the oscillator to run at a maximal speed. Thus, the embryo rewires its feedback regulation to meet two different developmental requirements during early development.

Compartments: nuclear (size 1) NCIT:C13361

Species
- Cyclin B1 Cdk1 complex phosphorylated: symbol Cyclin_B1_Cdk1_complex_phosphorylated; initial 60; UniProt P13350 ccnb1; UniProt P35567 cdk1-a; GO:0032991. cdk1a in the publication
- Cyclin B1 Cdk1 complex unphosphorylated: symbol Cyclin_B1_Cdk1_complex_unphosphorylated; initial 0; UniProt P13350 ccnb1; UniProt P35567 cdk1-a; GO:0032991. _named cdk1i in the publication
- Plx1_active: initial 0; UniProt P70032 plk1
- APC/C active: symbol APC_C_active; initial 1; UniProt Q6GQ63 anapc16
- Plx1_total: initial 1; fixed; UniProt P70032 plk1
- APC/C total: symbol APC_C_total; initial 1; UniProt Q6GQ63 anapc16
- Cyclin B1 Cdk1 complex total: symbol Cyclin_B1_Cdk1_complex_total; initial 60; fixed; UniProt P35567 cdk1-a; UniProt P13350 ccnb1; GO:0032991

Reactions
1. Cyclin B1 Cdk1 phosphorylated synthesis: (nothing) => Cyclin B1 Cdk1 complex phosphorylated
   rate = nuclear * Constant_flux__irreversible(k_synth)
   NCIT:C61408
2. Cyclin B1 Cdk1 unphosphorylated degradation: Cyclin B1 Cdk1 complex unphosphorylated => (nothing)
   modifier: APC/C active (raises the rate)
   rate = nuclear * function_for_cdk1a_degradation_by_apc_1(APC_C_active, Cyclin_B1_Cdk1_complex_unphosphorylated, k_dest)
3. Cyclin B1 Cdk1 phosphorylated degradation: Cyclin B1 Cdk1 complex phosphorylated => (nothing)
   modifier: APC/C active (raises the rate)
   rate = nuclear * function_for_cdk1a_degradation_by_apc_2(APC_C_active, Cyclin_B1_Cdk1_complex_phosphorylated, k_dest)
4. Cyclin B1 Cdk1 phosphorylated dephosphorylation: Cyclin B1 Cdk1 complex phosphorylated => Cyclin B1 Cdk1 complex unphosphorylated
   rate = nuclear * function_for_cdk_inactivation_1(Cyclin_B1_Cdk1_complex_phosphorylated, ec50_wee1, k_cdk1_off, n_wee1, p, r)
   GO:0016311
5. Cyclin B1 Cdk1 phosphorylated phosphorylation: Cyclin B1 Cdk1 complex unphosphorylated => Cyclin B1 Cdk1 complex phosphorylated
   rate = nuclear * function_for_cdk1_activation_1(Cyclin_B1_Cdk1_complex_phosphorylated, Cyclin_B1_Cdk1_complex_unphosphorylated, ec50_cdc25, k_cdk1_on, n_cdc25, p, r)
   GO:0016310
6. Plx1 activation by active Cdk1: (nothing) => Plx1_active
   modifiers: Cyclin B1 Cdk1 complex phosphorylated, Plx1_total
   rate = nuclear * function_for_plx1_activation_1(Cyclin_B1_Cdk1_complex_phosphorylated, Plx1_active, Plx1_total, ec50_plx, k_plxon, n_plx)
7. Plx1 inactivation after Cdk1 inactivated: Plx1_active => (nothing)
   rate = nuclear * k_plx_off * Plx1_active
8. Activation of APC/CCdc20 by active Plx1: (nothing) => APC/C active
   modifiers: Plx1_active, APC/C total
   rate = nuclear * function_for_apc_activation_1(APC_C_active, APC_C_total, Plx1_active, ec50_apc, k_apc_on, n_apc)
9. inactivation of APC/CCdc20 after Plx1 is inactivated: APC/C active => (nothing)
   rate = nuclear * k_apc_off * APC_C_active

Rules and equations
- Cyclin_B1_Cdk1_complex_total = Cyclin_B1_Cdk1_complex_unphosphorylated + Cyclin_B1_Cdk1_complex_phosphorylated
- r = 1 / (2 * (1 + 3 / (1 + exp((70 - time) / tau)))^2)

Functions
- Constant_flux__irreversible(v) = v
- function_for_cdk1a_degradation_by_apc_2(APC_C_active, Cyclin_B1_Cdk1_complex_phosphorylated, k_dest) = k_dest * APC_C_active * Cyclin_B1_Cdk1_complex_phosphorylated
- function_for_apc_activation_1(APC_C_active, APC_C_total, Plx1_active, ec50_apc, k_apc_on, n_apc) = k_apc_on / (1 + (ec50_apc / Plx1_active)^n_apc) * (APC_C_total - APC_C_active)
- function_for_cdk1a_degradation_by_apc_1(APC_C_active, Cyclin_B1_Cdk1_complex_unphosphorylated, k_dest) = k_dest * APC_C_active * Cyclin_B1_Cdk1_complex_unphosphorylated
- function_for_plx1_activation_1(Cyclin_B1_Cdk1_complex_phosphorylated, Plx1_active, Plx1_total, ec50_plx, k_plxon, n_plx) = k_plxon / (1 + (ec50_plx / Cyclin_B1_Cdk1_complex_phosphorylated)^n_plx) * (Plx1_total - Plx1_active)
- function_for_cdk_inactivation_1(Cyclin_B1_Cdk1_complex_phosphorylated, ec50_wee1, k_cdk1_off, n_wee1, p, r) = r^(1 / 2) * k_cdk1_off * (1 + p / ((Cyclin_B1_Cdk1_complex_phosphorylated / ec50_wee1)^n_wee1 + 1)) * Cyclin_B1_Cdk1_complex_phosphorylated
- function_for_cdk1_activation_1(Cyclin_B1_Cdk1_complex_phosphorylated, Cyclin_B1_Cdk1_complex_unphosphorylated, ec50_cdc25, k_cdk1_on, n_cdc25, p, r) = 1 / r^(1 / 2) * k_cdk1_on * (1 + p / (1 + (ec50_cdc25 / Cyclin_B1_Cdk1_complex_phosphorylated)^n_cdc25)) * Cyclin_B1_Cdk1_complex_unphosphorylated

Parameters
k_synth = 1.5; k_dest = 0.4; ec50_cdc25 = 30; n_cdc25 = 11; ec50_wee1 = 35; n_wee1 = 3.5; k_cdk1_on = 0.0354; k_cdk1_off = 0.0354; p = 5; ec50_plx = 60; ec50_apc = 0.5; n_apc = 4
n_plx = 5; k_plxon = 1.5; k_plx_off = 0.125; k_apc_on = 1.5; k_apc_off = 0.15; tau = 4